AP2A1 (Homo sapiens): relations recorded in Comparative Toxicogenomics Database
Gene-to-gene relations here were derived automatically, often by joining two papers through a shared chemical. They need not mean that one gene acts on the other.

AP2A1 has its expression controlled by INS [PMID 28628672].
AP2A1 has its state changed by ABCB1 [PMID 25728017, 28903495]; ALAD [PMID 16341691, 19515364, 20510440, 28903495, 30025905, 30081045]; ALDH2 [PMID 28212632, 28903495]; BACH1 [PMID 28903495, 36096218]; GCLM [PMID 25728017, 28903495]; GSTT1 [PMID 25728017, 28903495]; HECTD4 [PMID 28212632, 28903495]; MT2A [PMID 22005883, 28903495]; MYL2 [PMID 28212632, 28903495]; SLC11A2 [PMID 25483413, 28903495]; SLC4A7 [PMID 17687451, 28903495]; STIM1 [PMID 24953315, 28903495]; TRPC1 [PMID 24953315, 28903495]; VDR [PMID 19515364, 20692022, 23433214, 28903495].
AP2A1 is affected by 1-chloro-2,4-dinitrobenzene; 3-isobutyl-1-methyl-7H-xanthine [PMID 28628672]; Aflatoxin B2 alpha [PMID 30157460]; Arsenic [PMID 25304211]; Bisphenol B [PMID 34186270]; FR900359 [PMID 37730182]; acrolein [PMID 32699268]; aflatoxin B1 [PMID 30157460]; alpha-pinene [PMID 32699268]; aristolochic acid A [PMID 33212167]; benzo[a]pyrene diol epoxide I [PMID 20018196]; benzo[e]pyrene [PMID 30157460]; bisphenol A [PMID 34186270, 37567409]; bisphenol F [PMID 28628672]; bortezomib [PMID 20977926]; dexamethasone [PMID 28628672]; indometacin [PMID 28628672]; ivermectin [PMID 32959892]; lead diacetate [PMID 22839698]; lead(0) [PMID 28903495]; methapyrilene [PMID 30157460]; ozone [PMID 32699268, 35430440]; paracetamol [PMID 22230336]; silicon dioxide [PMID 25895662]; tetrahydropalmatine [PMID 20109541].
AP2A1 is affected by volatile organic compound [PMID 32699268]; zinc protoporphyrin [PMID 22839698].